D-Aldonolactones (cpd26808) in ModelSEED biochemistry

formula C6H10O6, charge 0; SMILES O=C1OC(CO)C(O)C(O)C1O; InChIKey PHOQVHQSTUBQQK-UHFFFAOYSA-N

Synonyms: an aldono-1,5-lactone

MetaCyc D-Aldonolactones

Formed in:
- NAD + D-Aldoses <=> NADH + H+ + D-Aldonolactones (rxn19125, EC 1.1.1.121)
- D-Hexose + NAD-P-OR-NOP <=> H+ + D-Aldonolactones + NADH-P-OR-NOP (rxn41087, EC 1.1.1.359)
- NAD + D-Hexose <=> NADH + H+ + D-Aldonolactones (rxn44335, EC 1.1.1.121)